Possible Homo sapiens genes, matched automatically to the figure's text: DDR1, LOX, FGF2, STAT1, SRC, ILK, FN1, ATF3, PLOD2, FASN

Caption: Collagen remodeling in breast cancer: structural and signaling changes. a Lysyl oxidase (LOX)-mediated cross-linking leads to collagen network stiffening and increased anisotropy, which in turn promotes epithelial-mesenchymal phenotypic transition, stemness maintenance, migration and invasion, and therapeutic resistance through the integrin β1-FAK/ILK-YAP/TAZ mechanotransduction axis. b Discoidin domain receptors 2 (DDR2), activatedby COL1, stabilizes the epithelial-mesenchymal transition (EMT) regulator Snail1 via Src-dependent ERK2 phosphorylation, and facilitating invasion through collagen-dense stroma. c The α3 chain of collagen V interacts with glypican-1 (GPC1), a cell surface proteoglycan, to enhance GPC1’s function as a co-receptor for FGF2. This interaction amplifies FGF2-mediated Ras/Raf/ERK signaling, promoting tumor cell proliferation. d COL10α1 binds integrin β1 to activate the PI3K/AKT pathway; its knockdown abrogates chronic stress-stimulated TNBC progression. e Collagen XVIII forms a complex with ErbB receptors and α6-integrin, activating MAPK/AKT cascades to maintain cancer stem cell (CSC) properties. Targeting collage XVIII improves the efficacy of ErbB inhibitors, overcoming intrinsic drug resistance. f Platelet glycoprotein VI (GPVI) interacts with cancer cell-derived galectin-3 to promote metastatic dissemination. g H3K27 acetylation-activated COL6A1 facilitates osteosarcoma lung metastasis via STAT1 repression and pulmonary fibroblast activation
Paper: Collagen dynamics in the breast cancer tumor microenvironment and therapeutic perspectives. Danping Wu, et al. Discov Oncol. 2026 Dec;17(NA). PMC12770041, F2
Pathway figure: Collagen remodeling in breast cancer: structural and signaling changes
